Mn(III) 5,10,15,20-tetrakis(N-methylpyridinium-2-yl)porphyrin
Homo sapiens, Comparative Toxicogenomics Database, MeSH C502230

Interactions in context:
- Mn(III) 5,10,15,20-tetrakis(N-methylpyridinium-2-yl)porphyrin inhibits the reaction [Paraquat results in increased expression of BAX protein] (PMID 30185695)
- Mn(III) 5,10,15,20-tetrakis(N-methylpyridinium-2-yl)porphyrin inhibits the reaction [Paraquat results in decreased expression of BCL2 protein] (PMID 30185695)
- Mn(III) 5,10,15,20-tetrakis(N-methylpyridinium-2-yl)porphyrin inhibits the reaction [Paraquat results in increased activity of CASP3 protein] (PMID 30185695)
- Mn(III) 5,10,15,20-tetrakis(N-methylpyridinium-2-yl)porphyrin inhibits the reaction [Fructose results in increased secretion of CCL2 protein] (PMID 19158351)
- Mn(III) 5,10,15,20-tetrakis(N-methylpyridinium-2-yl)porphyrin inhibits the reaction [CYP2E1 protein results in increased susceptibility to [ferric nitrilotriacetate co-treated with Arachidonic Acid]] (PMID 12086689)
- Mn(III) 5,10,15,20-tetrakis(N-methylpyridinium-2-yl)porphyrin promotes the reaction [CYP2E1 protein results in increased susceptibility to Buthionine Sulfoximine] (PMID 12086689)
- Mn(III) 5,10,15,20-tetrakis(N-methylpyridinium-2-yl)porphyrin inhibits the reaction [Paraquat results in increased expression of DDIT3 protein] (PMID 30185695)
- Mn(III) 5,10,15,20-tetrakis(N-methylpyridinium-2-yl)porphyrin inhibits the reaction [Paraquat results in decreased activity of GSR protein] (PMID 30185695)
- Mn(III) 5,10,15,20-tetrakis(N-methylpyridinium-2-yl)porphyrin inhibits the reaction [cobaltous chloride results in increased expression of HIF1A protein] (PMID 21036805)
- Mn(III) 5,10,15,20-tetrakis(N-methylpyridinium-2-yl)porphyrin inhibits the reaction [sodium arsenite results in increased expression of HIF1A protein] (PMID 24188932)
- Mn(III) 5,10,15,20-tetrakis(N-methylpyridinium-2-yl)porphyrin inhibits the reaction [sodium arsenite results in increased stability of HIF1A protein] (PMID 24188932)
- Mn(III) 5,10,15,20-tetrakis(N-methylpyridinium-2-yl)porphyrin inhibits the reaction [Paraquat results in increased expression of HSPA5 protein] (PMID 30185695)
- Mn(III) 5,10,15,20-tetrakis(N-methylpyridinium-2-yl)porphyrin inhibits the reaction [Sodium Selenite results in decreased expression of KLK3 protein] (PMID 16928829)
- Mn(III) 5,10,15,20-tetrakis(N-methylpyridinium-2-yl)porphyrin inhibits the reaction [efavirenz results in increased expression of LONP1 mRNA] (PMID 28940366)
- Mn(III) 5,10,15,20-tetrakis(N-methylpyridinium-2-yl)porphyrin inhibits the reaction [[sodium arsenite results in increased abundance of arsenite] which affects the localization of NFATC1 protein] (PMID 22564430)

Effects on cell and tissue processes:
- Mn(III) 5,10,15,20-tetrakis(N-methylpyridinium-2-yl)porphyrin inhibits the reaction [bisphenol A results in increased cell death], in Bone and Bones, Mesenchymal Stem Cells (PMID 26822619)
- Mn(III) 5,10,15,20-tetrakis(N-methylpyridinium-2-yl)porphyrin inhibits the reaction [Paraquat results in increased negative regulation of cell population proliferation], in A549 Cells (PMID 30185695)
- Mn(III) 5,10,15,20-tetrakis(N-methylpyridinium-2-yl)porphyrin inhibits the reaction [Paraquat results in increased positive regulation of apoptotic process], in A549 Cells (PMID 30185695)
- Mn(III) 5,10,15,20-tetrakis(N-methylpyridinium-2-yl)porphyrin inhibits the reaction [[Arsenic Trioxide co-treated with Ascorbic Acid co-treated with Disulfiram] results in increased positive regulation of cell death], in Pancreas, Cell Line, Tumor (PMID 24126434)
- Mn(III) 5,10,15,20-tetrakis(N-methylpyridinium-2-yl)porphyrin inhibits the reaction [Paraquat results in increased positive regulation of cytosolic calcium ion concentration], in A549 Cells (PMID 30185695)
- Mn(III) 5,10,15,20-tetrakis(N-methylpyridinium-2-yl)porphyrin inhibits the reaction [Paraquat results in decreased positive regulation of mitochondrial membrane potential], in A549 Cells (PMID 30185695)
- Mn(III) 5,10,15,20-tetrakis(N-methylpyridinium-2-yl)porphyrin inhibits the reaction [Paraquat results in increased positive regulation of reactive oxygen species biosynthetic process], in A549 Cells (PMID 30185695)
- Mn(III) 5,10,15,20-tetrakis(N-methylpyridinium-2-yl)porphyrin inhibits the reaction [[Arsenic Trioxide co-treated with Ascorbic Acid co-treated with Disulfiram] results in increased positive regulation of superoxide anion generation], in Pancreas, Cell Line, Tumor (PMID 24126434)
- Mn(III) 5,10,15,20-tetrakis(N-methylpyridinium-2-yl)porphyrin inhibits the reaction [[arsenite affects reactive oxygen species metabolic process] which results in increased abundance of Reactive Oxygen Species], in Epidermis, Keratinocytes, Cells, Cultured (PMID 34798142)
- Mn(III) 5,10,15,20-tetrakis(N-methylpyridinium-2-yl)porphyrin inhibits the reaction [sodium arsenite results in increased reactive oxygen species metabolic process], in Liver, Cell Line, Transformed (PMID 24188932)
- Mn(III) 5,10,15,20-tetrakis(N-methylpyridinium-2-yl)porphyrin inhibits the reaction [chromium hexavalent ion results in increased superoxide anion generation], in Bronchi, Epithelial Cells, Cell Line (PMID 27323401)
